Pathogenesis of HMGB1 in alopecia areata
HMGB1: new biomarker and therapeutic target of autoimmune and autoinflammatory skin diseases. Jinrong Fan, et al. Front Immunol. 2025;16(NA). PMC12040678, F5

Pathogenesis of HMGB1 in alopecia areata. The NLR family pyrin domain-containing 3 (NLRP3) inflammasome is activated in the outer hair root sheath cells of patients with alopecia areata. This results in the simultaneous release of interleukin-1β (IL-1β) and high mobility group protein 1 (HMGB1), which bind to the interleukin-1 receptor (IL-1R) and the receptor for advanced glycation end products (RAGE)/toll-like receptors (TLRs) on the surface of CD8+ T cells, respectively, and promote the secretion of interferon-γ (IFNγ) by CD8+ T cells. Many CD8+ T cells accumulate to accelerate the death of hair follicles, while injured hair follicle dermal papilla cells secrete HMGB1. This activates the WNT/Notch signalling pathway through binding to TLR4 on the surface of stem cells to promote their proliferation, thereby regenerating hair

Candidate Homo sapiens genes, from OCR of the figure and alias matching: CD4, TLR4, HMGB1, LRP6
